# 5-dehydrofumagillol 5-reductase
KEGG ortholog K22572
Symbol: AF490
EC: 1.1.1.437

## Reactions catalysed
  Fumagillol + NADP+ <=> 5-Dehydrofumagillol + NADPH + H+ (R13106)

## Pathways
  Biosynthesis of various antibiotics (map00998)
  Metabolic pathways (map01100)
  Biosynthesis of secondary metabolites (map01110)

## Modules
  Fumagillin biosynthesis, farnesyl-PP => fumagillin (M00969)

## Functional classification
  Enzymes > 1. Oxidoreductases > 1.1  Acting on the CH-OH group of donors > 1.1.1  With NAD+ or NADP+ as acceptor > 1.1.1.437  5-dehydrofumagillol 5-reductase

## Cross-references
  COG: COG1028

## References
  Lin HC et al. Generation of complexity in fungal terpene biosynthesis: discovery of a multifunctional cytochrome P450 in the fumagillin pathway. J Am Chem Soc 136:4426-36 (2014) doi:10.1021/ja500881e
